SynGO synapse annotation of Rpl35a
Organism: Mus musculus
Type: Gene Ontology causal activity model
Rationale: 14/5/2018 Pim rule: NAS_CPLX_1 rationale: Polyribosomes are present in dendritic spines (PMID:12165474, electron microscopy). RL35A is a generally accepted constituent of the ribosome. No functions of RL35A are known independent from the ribosomal complex. Inference to term 'ribosome (GO:0005840)' part_of 'postsynapse (GO:0098794)' is trivial. C_ref CC: PMID:12165474 (dendritic spine head) P_inf CC: SynGO ID #3170 P_inf CC additional: - Distler et al.(2014), PMID:25211037, Table S1, prep:synapse Complex membership: RL35A protein is a fixed member of the 60S ribosomal subunit complex. - Shown in crystal structure (PMID:28138070, see Fig.1, name: el33) - GO annotations to 'structural constituent of ribosome' (ISO and IEA). Experimental description: "In-depth protein profiling of the postsynaptic density from mouse hippocampus using data-independent acquisition proteomics."

Annotated activities:
1. activity of Rpl35a [author statement without traceable support: PMID 25211037]
   occurs in: ribosome (part of postsynapse) [PMID 25211037]

Gene products: Rpl35a